Protein: BMF (Bcl2 modifying factor)
Species: Homo sapiens
Database: PhosphoSitePlus regulatory sites
Protein type: Apoptosis; Cytoskeletal
UniProt: Q96LC9

Modified sites with a known effect (1):
- S77 phosphorylation: TQTLSPAsPSQGVML | domain BMF | process: apoptosis, inhibited | PMID 22258404
